Curated chemical-gene interactions, Comparative Toxicogenomics Database
Organism: Homo sapiens

The compound results in decreased activity of protein:
- SLC22A1, SLC22A11, SLC22A6, SLC22A7, SLC22A9 (PMID 12388633)
- CYP1A2 (PMID 18816299)
- CYP1B1 (PMID 33814510)
- SULT1A1 (PMID 29596660)

The compound analog results in decreased activity of protein:
- AKR1C1, AKR1C2, AKR1C3 (PMID 19010312)

The compound results in decreased expression of protein:
- BCL2 (PMID 38423378)
- SELL (PMID 12147693)

The compound results in increased activity of protein:
- HPGD (PMID 19501039)
- NR1I2 (PMID 28728110)

The compound results in decreased secretion of protein:
- IL1B, IL6 (PMID 10393680)

The compound binds to protein:
- ALB (PMID 8946661)

The compound results in increased expression of protein:
- BAX (PMID 38423378)

The compound affects the activity of protein:
- CYP4A11 (PMID 37499995)

The compound results in increased expression of mRNA:
- HPGD (PMID 19501039)

The compound affects the expression of mRNA:
- MR1 (PMID 25811541)

The compound results in decreased phosphorylation of protein:
- MTOR (PMID 38423378)

Interactions in context:
- the compound inhibits the reaction [Valproic Acid binds to ALB protein] (PMID 8946661)
- CYP1A1 protein results in increased glutathionylation of the compound analog (PMID 25372302)
- CYP1A1 protein results in increased hydroxylation of the compound (PMID 25372302)
- CYP1A2 protein results in increased glutathionylation of the compound analog (PMID 25372302)
- CYP1A2 protein results in increased hydroxylation of the compound (PMID 25372302)
- CYP1A2 protein results in increased oxidation of the compound (PMID 33259822)
- SOD1 protein inhibits the reaction [CYP1A2 protein results in increased oxidation of the compound] (PMID 33259822)
- CYP2C19 protein results in increased hydroxylation of the compound (PMID 25372302)
- CYP2C9 protein results in increased glutathionylation of the compound analog (PMID 25372302)
- CYP2C9 protein results in increased hydroxylation of the compound (PMID 25372302)
- CYP2C9 protein results in increased metabolism of the compound (PMID 12464242)
- CYP2C9 protein results in increased oxidation of the compound (PMID 33259822)
- CYP3A4 protein results in increased glutathionylation of the compound analog (PMID 25372302)
- CYP3A4 protein results in increased hydroxylation of the compound (PMID 25372302)
- GSTA1 protein results in increased glutathionylation of the compound analog (PMID 25372302)
- GSTA2 protein results in increased glutathionylation of the compound analog (PMID 25372302)
- GSTM1 protein results in increased glutathionylation of the compound analog (PMID 25372302)
- GSTM3 protein results in increased glutathionylation of the compound analog (PMID 25372302)
- GSTP1 protein results in increased glutathionylation of the compound analog (PMID 25372302)
- the compound promotes the reaction [KCNK10 protein results in increased transport of Potassium] (PMID 16075240)
- the compound promotes the reaction [KCNK2 protein results in increased transport of Potassium] (PMID 16075240)
- the compound promotes the reaction [KCNK4 protein results in increased transport of Potassium] (PMID 16075240)
- the compound inhibits the reaction [NQO1 protein results in increased reduction of 2,6-Dichloroindophenol] (PMID 29281794)
- the compound inhibits the reaction [NQO2 protein results in increased reduction of Vitamin K 3] (PMID 29281794)
- NQO2 protein results in increased reduction of and results in decreased glutathionylation of the compound metabolite (PMID 29281794)
- [pyrrolidine analog binds to Palladium binds to the compound] which results in decreased activity of PON1 protein (PMID 29512227)
- [pyrrolidine analog binds to Platinum binds to the compound] which results in decreased activity of PON1 protein (PMID 29512227)
- the compound inhibits the reaction [SULT1A1 protein results in increased sulfation of 6-hydroxymelatonin] (PMID 11181495)
- the compound inhibits the reaction [SULT1A1 protein results in increased sulfation of Dopamine] (PMID 11181495)
- the compound inhibits the reaction [SULT1A1 protein results in increased sulfation of harmol] (PMID 11181495)
- the compound inhibits the reaction [SULT1A1 protein results in increased sulfation of naringenin] (PMID 11181495)
- the compound inhibits the reaction [SULT1A1 protein results in increased sulfation of salicylamide] (PMID 11181495)
- [the compound results in decreased activity of SULT1A1 protein] which results in decreased abundance of 2-amino-1-methyl-6-phenolimidazo(4,5-b)pyridine-DNA adduct (PMID 29596660)
- the compound inhibits the reaction [SULT1A3 protein results in increased sulfation of Dopamine] (PMID 11181495)
- UGT1A10 protein results in increased glucuronidation of the compound (PMID 15117964)
- UGT1A3 protein results in increased glucuronidation of the compound (PMID 15117964)
- UGT1A7 protein results in increased glucuronidation of the compound (PMID 15117964)
- UGT1A8 protein results in increased glucuronidation of the compound (PMID 15117964)
- the compound inhibits the reaction [UGT2B7 protein results in increased chemical synthesis of aldosterone 18-glucuronide] (PMID 19740398)
- the compound inhibits the reaction [UGT2B7 protein results in increased glucuronidation of Aldosterone] (PMID 19740398)
- the compound inhibits the reaction [UGT2B7 protein results in increased metabolism of bromfenac] (PMID 31815452)
- the compound inhibits the reaction [[UGT2B7 protein results in increased metabolism of bromfenac] which results in increased abundance of bromfenac metabolite] (PMID 38331335)

Effects on cell and tissue processes:
- [sodium arsenite affects benzene metabolic process] which results in increased abundance of the compound, in Hep G2 Cells (PMID 38734222)
- the compound inhibits the reaction [Cisplatin results in decreased cell aggregation], in A549 Cells, Spheroids, Cellular (PMID 33785417)
- the compound inhibits the reaction [Cisplatin results in decreased cell aggregation], in Bronchi, Neuroendocrine Cells, Cell Line, Tumor, Spheroids, Cellular (PMID 33785417)
- the compound results in decreased cell aggregation, in Bronchi, Neuroendocrine Cells, Cell Line, Tumor, Spheroids, Cellular (PMID 33785417)
- the compound results in decreased cell aggregation, in A549 Cells, Spheroids, Cellular (PMID 33785417)
- CYP1A2 protein affects the reaction [[SOD1 protein affects the susceptibility to the compound] which affects cell death], in Hep G2 Cells (PMID 33259822)
- [CYP1A2 protein co-treated with the compound] results in increased cell death, in Hep G2 Cells (PMID 33259822)
- SOD1 protein affects the reaction [[CYP1A2 protein co-treated with the compound] results in increased cell death], in Hep G2 Cells (PMID 33259822)
- [SOD1 protein affects the susceptibility to the compound] which affects cell death, in Hep G2 Cells (PMID 33259822)
- the compound inhibits the reaction [UGT2B7 protein promotes the reaction [bromfenac results in decreased cellular metabolic process]], in Hep G2 Cells (PMID 38331335)
- the compound results in decreased cellular response to cisplatin, in Bronchi, Neuroendocrine Cells, Cell Line, Tumor (PMID 33785417)
- [the compound results in increased histamine secretion mediated by IgE immunoglobulin] which results in increased secretion of Histamine, in Basophils (PMID 24153330)
- the compound results in increased negative regulation of cell population proliferation, in A549 Cells (PMID 33785417)
- the compound results in increased negative regulation of cell population proliferation, in Bronchi, Neuroendocrine Cells, Cell Line, Tumor (PMID 33785417)
- the compound results in increased negative regulation of cell population proliferation, in Bone and Bones, Cell Line, Tumor (PMID 38423378)
- the compound results in increased negative regulation of mitochondrial membrane potential, in Bone and Bones, Cell Line, Tumor (PMID 38423378)
- the compound results in increased positive regulation of apoptotic process, in Bone and Bones, Cell Line, Tumor (PMID 38423378)
- the compound results in increased positive regulation of autophagy, in Bone and Bones, Cell Line, Tumor (PMID 38423378)
- the compound results in increased positive regulation of protein import into nucleus, in MCF-7 Cells (PMID 31566444)
- [the compound results in increased positive regulation of protein import into nucleus] which affects the localization of THRB protein, in MCF-7 Cells (PMID 31566444)
- the compound results in decreased wound healing, spreading of cells, in Bone and Bones, Cell Line, Tumor (PMID 38423378)

Compound: Mefenamic Acid (MeSH D008528)
